L-ascorbate degradation IV

Source: MetaCyc pathway diagram

Identifier: PWY-6704

Processes:
1. H2O + L-ascorbate => 2-keto-L-gulonate
2. NADPH + 2-keto-L-gulonate + H+ => NADP+ + L-idonate
3. NAD+ + L-idonate <=> H+ + NADH + 5-dehydro-D-gluconate
   catalysed by: L-idonate 5-dehydrogenase
4. 5-dehydro-D-gluconate => L-threo-tetruronate + glycolaldehyde
5. L-threo-tetruronate => L-tartrate
